GOLPH3L: innate immunity interactions
Curated in InnateDB. Organism: Homo sapiens.

EGR1 interacts with GOLPH3L (physical association; GOLPH3L dna). chromatin immunoprecipitation assay, prostate cancer cell line, PMID 19032775